Zinc deficiency in prostate cancer cells promotes cell survival via a phosphoinositide 3-kinase (PI3K) signaling pathway
The emerging role of zinc transporters in cellular homeostasis and cancer. Elizabeth Bafaro, et al. Signal Transduct Target Ther. 2017;2:17029. PMC5661630, F2

Zinc deficiency in prostate cancer cells promotes cell survival via a phosphoinositide 3-kinase (PI3K) signaling pathway. Prostate cancer cells lack ZIP1 and PTEN. In zinc-deficient, PTEN-deficient conditions, PI3K is stimulated, leading to phosphorylation of protein kinase B (Akt) via phosphoinositide-dependent kinase (PDK). p-Akt then phosphorylates the cyclin-dependent kinase inhibitor p21. Phosphorylated p21 is retained in the cytoplasm where it may affect the cell cycle activity of the cyclin D/cyclin-dependent kinase 4 (CDK4) complex. In addition, the lack of nuclear p21 may prevent activation of the PCNA, which normally prevents DNA synthesis during cell cycle progression. Thus, zinc deficiency affects p21 signaling pathways, leading to cell proliferation in prostate cancer cells.

Possible Homo sapiens genes, matched automatically to the figure's text: PTEN, CDK4, PCNA
Possible Mus musculus genes, matched automatically to the figure's text: Pten, Cdk4, Pcna
